# Cxcl16, chemokine (C-X-C motif) ligand 16 (Mus musculus)

Lipid-related gene in the LIPID MAPS Proteome Database (LMP000822). Gene ID 66102. UniProt Q8BSU2.

Synonyms: 0910001K24Rik; AV290116; BB024863; CXCL16v1; CXCL16v2; SR-PSOX; Zmynd15; b2b498Clo
Alternate names: C-X-C motif chemokine 16; SR-PSOX/CXCL16; Mutant line 498; Cxc chemokine ligand 16; small-inducible cytokine B16; transmembrane chemokine CXCL16; zinc finger, MYND-type containing 15; scavenger receptor for phosphatidylserine and oxidized low density lipoprotein
Map Location: 11 11 B4
Function: Induces a strong chemotactic response. Induces calcium mobilization. Binds to CXCR6/Bonzo. Also acts as a scavenger receptor on macrophages, which specifically binds to OxLDL (oxidized low density lipoprotein), suggesting that it may be involved in pathophysiology such as atherogenesis. {ECO:0000269 PubMed:11060282}.
Ptm: Glycosylated. {ECO:0000250}.
Similarity: Belongs to the intercrine alpha (chemokine CxC) family. {ECO:0000305}.
Subcellular Location: Membrane {ECO:0000305}; Single-pass type I membrane protein {ECO:0000305}.
Tissue Specificity: Widely expressed. Not detected in purified B- and T-cells. {ECO:0000269 PubMed:11017100, ECO:0000269 PubMed:20675388}.
KEGG pathways: Chemokine signaling pathway; Cytokine-cytokine receptor interaction
GO function: chemokine activity (IDA); low-density lipoprotein receptor activity (IDA); scavenger receptor activity (IDA)
GO process: lymphocyte chemotaxis (IEA); positive regulation of cell growth (IEA); positive regulation of cell migration (IEA); response to interferon-gamma (IEA); response to tumor necrosis factor (IEA)
GO component: extracellular space (IEA); integral component of membrane (IEA)
Domains: CXC chemokine 16